MNXR144143: RXN0-6554.c

Reaction: orotate + a menaquinol = (S)-dihydroorotate + a menaquinone
Not balanced or not checked.
Compounds:
- orotate (MNXM235; chebi:30839), C5H3N2O4, charge -1, SMILES O=C1C=C(C(=O)[O-])NC(=O)N1
- a menaquinol (MNXM736185; metacycM:Menaquinols), C16H17O2*, charge 0, SMILES [*]C/C(C)=C/CC1=C(C)C(O)=C2C=CC=CC2=C1O
- (S)-dihydroorotate (MNXM252; chebi:30864), C5H5N2O4, charge -1, SMILES O=C1C[C@@H](C(=O)[O-])NC(=O)N1
- a menaquinone (MNXM732747; metacycM:Menaquinones), C16H15O2*, charge 0, SMILES [*]C/C(C)=C/CC1=C(C)C(=O)C2=CC=CC=C2C1=O
EC numbers: 1.3.5.2 (dihydroorotate dehydrogenase (quinone))

The same reaction in each source database:
- MetaCyc RXN0-6554: (S)-dihydroorotate + a menaquinone => orotate + a menaquinol
- ModelSEED rxn26430 (RXN0-6554.c): S-Dihydroorotate + Menaquinones = Orotate + Menaquinols
- ModelSEED rxn26431 (RXN0-6554.p): S-Dihydroorotate + Menaquinones = Orotate + Menaquinols
- ModelSEED rxn38536 (RXN0-6554.e): S-Dihydroorotate + Menaquinones = Orotate + Menaquinols
